A compound

Properties:
- Formula: C8H5F3N2OS
- Exact mass: 234.0075
- Mol weight: 234.20

The compound described above: Riluzole
KEGG compound C07937

Comment:
- Same as: D00775

Cross-references:
- CAS: 1744-22-5
- PubChem: 10139
- ChEBI: 8863
- PDB-CCD: 657[PDBj]
- J-GLOBAL: J22.921K
